# HSD17B10 (3-hydroxyacyl-CoA dehydrogenase type-2, Q99714), Homo sapiens

Lipid metabolism enzyme curated in SwissLipids (SLP:000000787). Curated reactions: 18.

- NAD+ + (2S,3S)-3-hydroxy-2-methylbutanoyl-CoA => NADH + H+ + 2-methylacetoacetyl-CoA [RHEA:13282]
- NAD+ + 3alpha-hydroxy-5alpha-pregnan-20-one => 5alpha-pregnane-3,20-dione + NADH + H+ [RHEA:41981]
- 17beta-estradiol + NAD+ => NADH + estrone + H+ [RHEA:24613]
- acetoacetyl-CoA + NADH + H(+) => (3S)-3-hydroxybutanoyl-CoA + NAD(+) [RHEA:30801]
- 3-oxohexadecanoyl-CoA + NADH + H(+) => (3S)-hydroxyhexadecanoyl-CoA + NAD(+) [RHEA:31161]
- 3-oxooctanoyl-CoA + NADH + H(+) => (3S)-hydroxyoctanoyl-CoA + NAD(+) [RHEA:31197]
- NAD+ + 17beta-hydroxy-5alpha-androstan-3-one => NADH + 5alpha-androstane-3,17-dione + H+ [RHEA:41993]
- testosterone + NAD+ => H+ + NADH + androstenedione [RHEA:14930]
- NAD+ + 5alpha-pregnan-20beta-ol-3-one => 5alpha-pregnane-3,20-dione + H+ + NADH [RHEA:42009]
- cortisol + NAD+ => NADH + H+ + 11beta,17alpha-dihydroxypregn-4-ene-3,20,21-trione [RHEA:42013]
- NAD+ + cortisone => 17alpha-hydroxypregn-4-en-3,11,20-trione-21-al + NADH + H+ [RHEA:42017]
- 3beta,7beta-dihydroxy-5beta-cholan-24-oate + NAD+ => NADH + 3beta-hydroxy-7-oxo-5beta-cholan-24-oate + H+ [RHEA:42025]
- 3alpha,7beta-dihydroxy-5beta-cholan-24-oate + NAD+ => H+ + 3alpha-hydroxy-7-oxo-5beta-cholan-24-oate + NADH [RHEA:42029]
- chenodeoxycholate + NAD+ => 7-oxolithocholate + H+ + NADH [RHEA:42037]
- NAD+ + cholate => NADH + 3alpha,12alpha-dihydroxy-7-oxo-5beta-cholanate + H+ [RHEA:19410]
- NAD+ + 21-hydroxypregn-4-ene-3,11,20-trione => pregn-4-ene-3,11,20,21-tetraone + NADH + H+ [RHEA:42021]
- 17beta-hydroxy-5alpha-androstan-3-one + NADH + H(+) => 5alpha-androstane-3alpha,17beta-diol + NAD(+) [RHEA:42006]
- (3S)-hydroxybutanoyl-CoA + NAD+ => acetoacetyl-CoA + H+ + NADH [RHEA:30800]